# Nlgn2
Organism: Rattus norvegicus
Protein name: Neuroligin-2

Receptors in cell-cell communication lists:
- Lhfpl4 (LHFPL tetraspan subfamily member 4 protein): listed by ConnectomeDB2025; inferred from the human pair; PMID 29742426
- Nrxn1 (Neurexin-1): listed by ConnectomeDB2025; PMID 16242404, 21424692, 8576240
- Nrxn2 (Neurexin-2): listed by ConnectomeDB2025; PMID 21424692, 8576240
- Nrxn3 (Neurexin-3): listed by ConnectomeDB2025; PMID 8576240